New Therapies in Head and Neck Cancer
New Therapies in Head and Neck Cancer. Rodell T. Santuray, et al. Trends Cancer. 2018 May;4(5):385-396. PMC6226306, F1

The epidermal growth factor receptor (EGFR) transduces extracellular signals by activating phosphoinositide 3-kinase (PI3K), which in turn facilitates the conversion of phosphatidylinositol 4,5-bisphosphate (PIP2) to phosphatidylinositol 3,4,5-trisphosphate (PIP3). Presence of PIP3 ultimately results in cell survival and proliferation via several downstream mediators, notably the mechanistic target of rapamycin (mTOR). EGFR can also activate the signal transducer and activator of transcription 3 (STAT3), which is a transcription factor for genes involved in cell survival and proliferation. Monoclonal antibody-based therapeutics include cetuximab, panitumumab, nimotuzumab, zalutumumab, Sym004, ABBV-221, and imgatuzumab, which all target the EGFR extracellular domain. Erlotinib, gefitinib, dacomitinib, and afatinib are small molecule tyrosine kinase inhibitors that are directed toward the EGFR intracellular domain. PI3K is targeted by small molecules that include buparlisib, SF1126, alpelisib, INCB050465, copanlisib, and IPI-549. Sirolimus, everolimus, and temsirolimus are related compounds that inhibit mTOR. In addition to small molecule inhibition, therapeutic oligonucleotide decoys can bind to STAT3, and antisense oligonucleotides like AZD9150 can silence STAT3 mRNA.

Automatic matches of the figure's words to Homo sapiens gene names (unchecked): STAT3, MTOR, PDK1, EGFR
